Pathway figure: Proposed biosynthetic pathway of compound 1 to 10
Paper: Collaborative Biosynthesis of Maleimide- and Succinimide-Containing Natural Products by Fungal Polyketide Megasynthases. Michio Sato, et al. J Am Chem Soc. ;139(15):5317-5320. PMC5673468, F3

Caption: Proposed biosynthetic pathway of compound 1 to 10. PKS-NRPS domain abbreviations: KS: ketosynthase; MAT: malonyl-CoA:ACP transacylase; DH: dehydratase; MT: methyltransferase; KR: ketoreductase; ACP: acyl carrier protein; C: condensation; A: adenylation; T: thiolation; R: reductase; ER: enoylreductase. To determine the biosynthetic origin of the C18 substituent, we looked for a blocked mutant that may accumulate a precursor to 1 and 9 prior to rearrangement. Among the mutant constructs, we isolated a new compound 12 upon knockout of the α/β-hydrolase poxO (). 12 is the trans-decalin containing alcohol depicted in Figure 3. The alcohol can be formed from the over-reduction of the aldehyde 13. This could occur when the Knoevenagel condensation of 13 to form 18 does not take place. Formation of similar over-reduced products from PKS-NRPKS has been observed. Hence, this suggests that PoxO is responsible for the Knoevenagel condensation. More importantly, the structure of 12, and that inferred for 13, reveal that the aliphatic chain may be derived from incorporation of a nonproteinogenic amino acid, (S, E)-2-aminodec-4-enoic acid (14), by the NRPS domain of PoxE (Figure 3). Condensation between the octaketide product of the PKS and the amino group of 14 yields an aminoacyl product 17, which can be cyclized by the Diels-Alderase PoxQ and reductively released by the reductive (R) domain of PoxE to yield 13.
